Candidate Homo sapiens genes, from OCR of the figure and alias matching: CHUK, PRKCB, IKBKB, IKBKG, PRKCZ, THRA, THRB, PIK3R4, PIK3CD, PIK3CG, PRKD3, PIK3CB, MAPK8, MAPK9, MAPK10, PRKCA, PIK3R5, MAPK1, MAPK3, PIK3CA, PIK3R6, PRKCH, PRKCD, PRKCE, PIK3R3, PRKCI, PRKCQ, PRKCG

Caption: Insulin signaling pathways are initiated by insulin binding to the extracellular alpha subunit of the insulin receptor (IR), followed by a conformational change in the beta subunit of the IR, which has intrinsic tyrosine kinase activity. Receptor activation results in tyrosine phosphorylation of the IRS and subsequent activation of phosphatidylinositol 3-kinase (PI3K). Activation of PI3K leads to stimulation of various downstream serine kinases, including protein kinase B (Akt), which is involved in the translocation of the major glucose transporter GLUT4. Among the mechanisms underlying insulin resistance in cardiomyocytes from patients with obesity or diabetes is increased serine phosphorylation of IRS proteins. Phosphorylation of IRS proteins at particular serine residues inhibits the interaction of IRS proteins with the insulin receptors, resulting in a reduction in activity of the abovementioned signaling pathway and impaired cardiomyocyte glucose uptake. Lipid derivatives stimulate c-Jun N-terminal kinase (JNK), protein kinase C (PKC), and IκB kinase (IKK)-mediated phosphorylation of IRS-1 at serine residues. In addition, mitochondrial dysfunction increases ROS production, which causes activation of serine/threonine kinases, including p38MAPK, JNK, IKKβ, and extracellular signal–regulated kinase (ERK), which increase serine phosphorylation of IRS proteins. Overnutrition, resulting in increased free fatty acids, also contributes to impaired insulin signaling through mechanistic target of rapamycin (mTOR)–S6 kinase 1 (S6K1)-mediated serine phosphorylation of IRS. MAPK = mitogen-activated protein kinase; Other abbreviations as in .
Paper: Oxidative Stress and Obesity, Diabetes, Smoking, and Pollution: Part 3 of a 3-Part Series. Bernd Niemann, et al. J Am Coll Cardiol. ;70(2):230-251. PMC5568826, F3
Pathway figure: Oxidative Stress and Obesity, Diabetes, Smoking, and Pollution: Part 3 of a 3-Part Series
